Mitochondrial stress induces chromatin reorganization to promote longevity and UPRmt
Mitochondrial stress induces chromatin reorganization to promote longevity and UPRmt. Ye Tian, et al. Cell. ;165(5):1197-1208. PMC4889216, F7

(A) Under non-stressed conditions, MET-2 produces H3K9me1/2 histone subunits in the cytoplasm. ATFS-1 translocates to the mitochondria and is degraded. DVE-1 and LIN-65 do not accumulate in the nucleus and the UPRmt is not induced, animals are normal lived and the nucleus is not compacted ().(B) During mitochondrial stress, MET-2 continues to produce H3K9me2 histone subunits, ATFS-1 now translocates to the nucleus to induce UPRmt. DVE-1 and LIN-65 accumulate in the nucleus ( and ). Animals are long-lived, the UPRmt is induced, nuclei become compacted (), and H3K9me2 levels remain unchanged ().(C) Loss of met-2 during mitochondrial stress results in reduced nuclear H3K9me2 levels, nuclei that are less compacted (), reduced DVE-1 and LIN-65 nuclear accumulation ( and ), reduced UPRmt induction () and partial suppression of increased lifespan ().(D) Loss of lin-65 during mitochondrial stress results in reduced nuclear H3K9me2 levels (), nuclei that are less compacted (), reduced DVE-1 nuclear accumulation (), reduced UPRmt induction ( and ) and partial suppression of increased lifespan ().(E) Loss of atfs-1 during mitochondrial stress results in suppressed UPRmt induction () and partial suppression of lifespan extension (). This is independent of compacted nuclei () and nuclear accumulation of DVE-1 and LIN-65 ().(F) Loss of both met-2 and atfs-1 during mitochondrial stress results in nuclei that are less compacted, reduced nuclear accumulation of DVE-1 and LIN-65, no UPRmt induction and complete suppression of lifespan extension. ().(G) During mitochondrial stress, LIN-65 and DVE-1 accumulate in the nucleus, chromatin becomes remodeled, and DVE-1 is able to form puncta at the loose regions of the chromatin, activating transcription of UPRmt targets. This remodeling works in parallel to the relocation of mitochondrial specific transcription factor ATFS-1 to initiate UPRmt and regulate longevity.

Text mining of the figure suggests these Homo sapiens genes: ME3, ME2, ME1
